EC 3.1.3.26: 4-phytase (BRENDA) (part 14 of 14)

Application (continued):
- biotechnology (production of phytase in laboratory-scale fermenter. Maintaining an acidic environment (pH 1.5-1.8) in the fermentation broth after the initial buildup of cell mass along with proper fragmentation of filamentous fungi results in significant improvement in phytase productivity); Aspergillus niger [Vats 2004]
- biotechnology (ten bean cultivars are evaluated for variability in phytate, phenolic, and mineral contents, phytase activity, and antioxidant properties to elucidate the relationship of these components. Multivariate data analysis performed on 22 components analyzed in this study using principal component analysis and cluster methods demonstrate that differences in phytase, antioxidant activity, mineral contents, and bioavailability are much larger within market class than among bean cultivars); Kodamaea ohmeri [Li 2008]
- biotechnology (the complete hydrolysis of phytate by the enzyme, which is proposed on the basis of its capability to cleave any phosphate group of phytate, is a highly desired property for the biotechnological application of the enzyme); Bacillus subtilis [Shin 2001]
- food industry (Pediococcus pentosaceus strains KTU05-9 and KTU05-8 are recommended to use as a starter for sourdough preparation for increasing of mineral bioavailability from wholemeal wheat bread); Pediococcus pentosaceus [Cizeikiene 2015]
- food industry (the constructed engineered Lactobacillus casei strain is applied as starter in a bread making process using whole-grain flour. Lactobacillus casei develops in sourdoughs by fermenting the existing carbohydrates giving place to an acidification. In this food model system the contribution of Lactobacillus casei strains expressing phytases to phytate hydrolysis is low, and the phytate degradation is mainly produced by activation of the cereal endogenous phytase as a consequence of the drop in pH. Capacity of lactobacilli to be modified in order to produce enzymes with relevance in food technology processes); Bifidobacterium pseudocatenulatum, Bifidobacterium longum subsp. infantis [Garcia-Mantrana 2016]
- food industry (the enzyme can be applied in dephytinizing animal feeds, and the baking industry. Effect of phytase supplementation in different doses on bread characteristics, overview); Enterobacter sp. ACSS [Chanderman 2016]
- nutrition (due to its specific enzymatic activity, phytase is considered a green feed additive, which can effectively improve the availability of phytate-P and, simultaneously, eliminate the anti-nutritional function of phytate, resulting in a lower production cost and improved environmental protection); Rhodotorula mucilaginosa [Yu 2015]
- nutrition (moderate decrease of pH by sourdough fermentation is sufficient to reduce phytate content of whole wheat flour through endogenous phytase activity); Triticum aestivum [Leenhardt 2005]
- synthesis (preparation of myo-inositol phosphates as tools for metabolic investigation, enzyme stabilizers, as enzyme inhibitors and therefore potential drugs); Bacillus subtilis, Escherichia coli, Klebsiella aerogenes, Pseudomonas sp., Rhizopus arrhizus, Bacillus sp. (in: Bacteria), Bacillus amyloliquefaciens, Selenomonas ruminantium, Candida tropicalis, Neurospora sp., Aspergillus amstelodami, Aspergillus flavus, Schwanniomyces occidentalis, Enterobacter sp., Aspergillus candidus, Penicillium sp., Wickerhamomyces anomalus, Metschnikowia pulcherrima, Thermomyces lanuginosus, Kluyveromyces lactis, Botrytis cinerea, Aspergillus carbonarius, Thermothelomyces heterothallicus, Klebsiella oxytoca, Aspergillus versicolor, Aspergillus carneus, Rhizopus microsporus var. oligosporus, Schwanniomyces castellii, Rhizopus stolonifer, Blastobotrys adeninivorans, Geotrichum candidum, Aspergillus pseudoglaucus, [Candida] intermedia, Mitsuokella multacida, Aspergillus wentii, Torulaspora delbrueckii, Mucor racemosus, Torulaspora globosa, Lactobacillus amylovorus, Aspergillus niger, Aspergillus terreus, Penicillium caseoicolum, Clavispora lusitaniae, Hanseniaspora valbyensis, Lachancea thermotolerans, Cyberlindnera rhodanensis, Scheffersomyces spartinae, Aspergillus chevalieri, Aspergillus syndowi, Mucor piriformis, Thermomyces dupontii, Schwanniomyces yamadae, Torulaspora pretoriensis, Lachancea kluyveri, Aspergillus nidulans, Aspergillus fumigatus [Vohra 2003]

Names used:
- cf. EC 3.1.3.2 and 3.1.3.8; Hordeum vulgare [Holme 2017]
- cf. EC 3.1.3.8; Enterobacter sp. ACSS, Priestia aryabhattai, Bifidobacterium pseudocatenulatum, Bifidobacterium longum subsp. infantis, Pediococcus pentosaceus, Rhodotorula mucilaginosa, Penicillium oxalicum, Burkholderia sp. a13(2014), uncultured bacterium, Prevotella ruminicola, Penicillium chrysogenum, Loigolactobacillus coryniformis, Yersinia kristensenii [Chanderman 2016, Pal Roy 2017, Garcia-Mantrana 2016, Cizeikiene 2015, Yu 2015, Kim 2015, Graminho 2015, Tan 2015, Tan 2016, Mootapally 2016, Ribeiro Correa 2015, Demir 2018, Lee 2015, Niu 2017]
- cf. EC 3.1.3.8 and 3.1.3.72; Shigella sp. CD2 [Pal Roy 2016]
- (natto) phytase; Bacillus subtilis, Bacillus sp. (in: Bacteria) [Fu 2008]
- 168phyA; Bacillus subtilis [Fu 2008]
- 4-phytase; Kodamaea ohmeri, Yersinia rohdei, Yersinia pestis [Li 2008, Huang 2008]
- 6'-phytase; Peniophora lycii [Xiong 2006]
- 6-phytase; Peniophora lycii, Triticum aestivum, Aspergillus niger, Escherichia coli, Secale cereale [Ullah 2003a, Brinch-Pedersen 2003, Kim 2006, Cowieson 2007, Pontoppidan 2007, Greiner 2007b, Correia 2008]
- 6-phythase; Escherichia coli [Martinez-Amezcua 2006]
- AppA; Yersinia intermedia, Citrobacter amalonaticus, Pectobacterium wasabiae, Escherichia coli, Shigella sp. CD2, Yersinia rohdei, Yersinia kristensenii [Huang 2006, Luo 2007, Shao 2008, Fu 2011, Fakhravar 2018, Pal Roy 2016, Niu 2017]
- appA phytase; Escherichia coli [Garrett 2004, Pang 2006]
- AppA2 phytase; Escherichia coli [Kim 2008]
- AppA2 phytase (the enzyme may be a 3-phytase, EC 3.1.3.8, or a 6-phytase, EC 3.1.3.26. The product of the hydrolysis of myo-inositol hexakisphosphate i.e. myo-inositol 1,2,3,4,5-pentakisphosphate or myo-inositol 1,3,4,5,6-pentakisphosphate has not been identified); Escherichia coli [Lee 2005]
- appA_Gw; uncultured bacterium [Tan 2015]
- AppAS; Shigella sp. CD2 [Pal Roy 2016]
- BIFPSEUDO_03792; Bifidobacterium pseudocatenulatum [Garcia-Mantrana 2016]
- Blon_0263; Bifidobacterium longum subsp. infantis [Garcia-Mantrana 2016]
- ConPhy; Aspergillus fumigatus [Brinch-Pedersen 2006]
- Consensus Phytase; Aspergillus fumigatus [Brinch-Pedersen 2006]
- Ecp; Escherichia coli [Augspurger 2007]
- HAP phytase; Escherichia coli, uncultured bacterium, Yersinia rohdei, Yersinia kristensenii [Fu 2011, Tan 2016, Niu 2017]
- histidine acid phosphatase; Citrobacter amalonaticus [Luo 2007]
- HvPAPhy_a; Hordeum vulgare [Holme 2017]
- Minpp; Triticum aestivum, Hordeum vulgare [Dionisio 2007]
- MOK1 phytase; Pseudomonas syringae [Cho 2003]
- multiple inositol polyphosphate phosphatase; Triticum aestivum, Hordeum vulgare [Dionisio 2007]
- myo-inositol hexakisphosphate hydrolase; Prevotella ruminicola [Mootapally 2016]
- myo-inositol hexakisphosphate phosphohydrolase; Triticum aestivum, Rhodotorula mucilaginosa [Bohn 2007, Yu 2015]
- myo-inositol(1,2,3,4,5,6)hexakisphosphate phosphohydrolase; Escherichia coli, Secale cereale [Greiner 2007b]
- myo-inositol-hexakisphosphate phosphohydrolase; Penicillium oxalicum [Lee 2015]
- myo-inositolhexakisphosphate phosphohydrolase; Aspergillus niger, Enterobacter sp. ACSS [Vats 2006, Chanderman 2016]
- OptiPhos phytase; Escherichia coli [Martinez-Amezcua 2006]
- orf19.3727 (locus name); Candida albicans [Tsang 2017]
- PAP; Oryza sativa Japonica Group [Dionisio 2011]
- PAP type I; Oryza sativa Japonica Group [Dionisio 2011]
- PAPhy; Hordeum vulgare [Holme 2017]
- PAPhys; Oryza sativa Japonica Group [Dionisio 2011]
- periplasmic AppA protein (UniProt); Escherichia coli [Fakhravar 2018]
- PHO112; Candida albicans [Tsang 2017]
- Phy; Peniophora lycii, Bacillus sp. (in: Bacteria), Penicillium chrysogenum [Hoiberg-Nielsen 2006, Rao 2008, Ribeiro Correa 2015]
- PHY US417; Bacillus subtilis [Farhat 2008]
- Phy1; Triticum aestivum [Bohn 2007]
- PhyA; Selenomonas lacticifex, Aspergillus niger, Hafnia alvei, Yersinia kristensenii, Penicillium oxalicum, Burkholderia sp. a13(2014), uncultured bacterium [Nakashima 2007, Ullah 2008a, Ariza 2013, Kim 2015, Graminho 2015, Tan 2016, Lee 2015]
- PhyA phytase; Aspergillus niger [Kim 2006]
- PhyA1; Ceriporia sp. [Lassen 2001]
- PhyA2; Ceriporia sp., Trametes pubescens [Lassen 2001]
- PhyB; Aspergillus niger, Priestia aryabhattai [Weaver 2007, Ullah 2008b, Pal Roy 2017]
- phyL; Bacillus licheniformis [Fu 2008]
- phyS; Shigella sp. CD2 [Pal Roy 2016]
- phytase; Debaryomyces castellii, Bacillus subtilis, Bacillus sp. (in: Bacteria), Bacillus amyloliquefaciens, Sporolactobacillus laevolacticus, Brevundimonas sp. Gc-2-c, Aspergillus niger, Aspergillus japonicus, Serratia plymuthica, Papiliotrema laurentii, Phaseolus vulgaris, Escherichia coli, Thermothelomyces heterothallicus, Pectobacterium wasabiae, Enterobacter sp. ACSS, Priestia aryabhattai, Bifidobacterium pseudocatenulatum, Bifidobacterium longum subsp. infantis, Burkholderia sp. a13(2014), uncultured bacterium, Prevotella ruminicola, Penicillium chrysogenum, Loigolactobacillus coryniformis, Hordeum vulgare, Shigella sp. CD2, Penicillium oxalicum [Ragon 2008, Fu 2008, Huang 2009, Pires 2008, Promdonkoy 2009, Shedova 2008, Pavlova 2008, Oomah 2008, Ullah 2008a, Ullah 2008b, Rao 2008, Singh 2008, Shao 2008, Farhat 2008, Chanderman 2016, Pal Roy 2017, Garcia-Mantrana 2016, Graminho 2015, Tan 2016, Mootapally 2016, Ribeiro Correa 2015, Fakhravar 2018, Demir 2018, Holme 2017, Pal Roy 2016]
- phytase; further papers [Lee 2015]
- phytase B; Peniophora lycii [Liebert 2007]
- Phyzyme XP; Escherichia coli [Cowieson 2007]
- PJ3 phytase; Penicillium oxalicum [Lee 2015]
- PTP-like phytase; Selenomonas lacticifex [Nakashima 2007]
- purple acid phosphatase; Oryza sativa Japonica Group, Hordeum vulgare [Dionisio 2011, Holme 2017]
- r-PhyA170; Aspergillus niger [Promdonkoy 2009]
- r-PhyA86; Aspergillus japonicus [Promdonkoy 2009]
- Ronozyme; Peniophora lycii [Pang 2006, Payne 2005, Greiner 2007a]
- Ronozyme P; Peniophora lycii [Pontoppidan 2007]
- Ronozyme P5000; Peniophora lycii [Liebert 2007]
- RPHY1; Prevotella ruminicola [Mootapally 2016]
- ruminant microbial phytase; Prevotella ruminicola [Mootapally 2016]
- YkAPPA; Yersinia kristensenii [Niu 2017]
- YrAPPA; Yersinia rohdei [Niu 2017]

Organism:
- The enzyme may be a 3-phytase (EC 3.1.3.8), or a 4-phytase (synonym 6-phytase, EC 3.1.3.26). The product of the hydrolysis of myo-inositol hexakisphosphate to 1D-myo-inositol 1,2,4,5,6-pentakisphosphate or alternatively 1D-myo-inositol 1,2,3,5,6-pentakisphosphate has not been identified.; Wickerhamomyces anomalus, Aspergillus caespitosus [Vohra 2001, Guimaraes 2004]

Temperature Stability [°C]:
- 100 15 min, complete inactivation; Wickerhamomyces anomalus [Vohra 2001]
- 60 half-life: 7 days; Wickerhamomyces anomalus [Vohra 2001]
- 80 15 min, 15% loss of activity; Wickerhamomyces anomalus [Vohra 2001]

pH Optimum:
- 4; Wickerhamomyces anomalus [Vohra 2001]

References:
[Lassen 2001] Lassen, S.F.; Breinholt, J.; Ostergaard, P.R.; Brugger, R.; Bischoff, A.; Wyss, M.; Fuglsang, C.C. Expression, gene cloning, and characterization of five novel phytases from four basidiomycete fungi: Peniophora lycii, Agrocybe pediades, a Ceriporia sp., and Trametes pubescens (2001), Appl. Environ. Microbiol., 67, 4701-4707.
[Ullah 2003a] Ullah, A.H.J.; Sethumadhavan, K. PhyA gene product of Aspergillus ficuum and Peniophora lycii produces dissimilar phytases (2003), Biochem. Biophys. Res. Commun., 303, 463-468.
[Vohra 2001] Vohra, A.; Satyanarayana, T. Phytase production by the yeast, Pichia anomala (2001), Biotechnol. Lett., 23, 551-554.
[Vohra 2003] Vohra, A.; Satyanarayana, T. Phytases: microbial sources, production, purification, and potential biotechnological applications (2003), Crit. Rev. Biotechnol., 23, 29-60.
[Cho 2003] Cho, J.S.; Lee, C.W.; Kang, S.H.; Lee, J.C.; Bok, J.D.; Moon, Y.S.; Lee, H.G.; Kim, S.C.; Choi, Y.J. Purification and characterization of a phytase from Pseudomonas syringae MOK1 (2003), Curr. Microbiol., 47, 290-294.
[Shin 2001] Shin, S.; Ha, N.C.; Oh, B.C.; Oh, T.K.; Oh, B.H. Enzyme mechanism and catalytic property of beta propeller phytase (2001), Structure, 9, 851-858.
[Brinch-Pedersen 2003] Brinch-Pedersen, H.; Hatzack, F.; Sorensen, L.D.; Holm, P.B. Concerted action of endogenous and heterologous phytase on phytic acid degradation in seed of transgenic wheat (Triticum aestivum L.) (2003), Transgenic Res., 12, 649-659.
[Garrett 2004] Garrett, J.B.; Kretz, K.A.; O'Donoghue, E.; Kerovuo, J.; Kim, W.; Barton, N.R.; Hazlewood, G.P.; Short, J.M.; Robertson, D.E.; Gray, K.A. Enhancing the thermal tolerance and gastric performance of a microbial phytase for use as a phosphate-mobilizing monogastric-feed supplement (2004), Appl. Environ. Microbiol., 70, 3041-3046.
[Xiong 2006] Xiong, A.S.; Yao, Q.H.; Peng, R.H.; Zhang, Z.; Xu, F.; Liu, J.G.; Han, P.L.; Chen, J.M. High level expression of a synthetic gene encoding Peniophora lycii phytase in methylotrophic yeast Pichia pastoris (2006), Appl. Microbiol. Biotechnol., 72, 1039-1047.
[Guimaraes 2004] Guimaraes, L.H.S.; Terenzi, H.F.; Jorge, J.A.; Leone, F.A.; Polizeli, M.d.L.T.M. Characterization and properties of acid phosphatases with phytase activity produced by Aspergillus caespitosus (2004), Biotechnol. Appl. Biochem., 40, 201-207.
[Lee 2005] Lee, S.; Kim, T.; Stahl, C.H.; Lei, X.G. Expression of Escherichia coli AppA2 phytase in four yeast systems (2005), Biotechnol. Lett., 27, 327-334.
[Vats 2004] Vats, P.; Sahoo, D.K.; Banerjee, U.C. Production of phytase (myo-inositolhexakisphosphate phosphohydrolase) by Aspergillus niger van Teighem in laboratory-scale fermenter (2004), Biotechnol. Prog., 20, 737-743.
[Leenhardt 2005] Leenhardt, F.; Levrat-Verny, M.A.; Chanliaud, E.; Remesy, C. Moderate decrease of pH by sourdough fermentation is sufficient to reduce phytate content of whole wheat flour through endogenous phytase activity (2005), J. Agric. Food Chem., 53, 98-102.
[Pang 2006] Pang, Y.; Applegate, T.J. Effects of copper source and concentration on in vitro phytate phosphorus hydrolysis by phytase (2006), J. Agric. Food Chem., 54, 1792-1796.
[Payne 2005] Payne, R.L.; Lavergne, T.K.; Southern, L.L. A comparison of two sources of phytase in liquid and dry forms in broilers (2005), Poult. Sci., 84, 265-272.
[Kim 2006] Kim, T.; Mullaney, E.J.; Porres, J.M.; Roneker, K.R.; Crowe, S.; Rice, S.; Ko, T.; Ullah, A.H.; Daly, C.B.; Welch, R.; Lei, X.G. Shifting the pH profile of Aspergillus niger PhyA phytase to match the stomach pH enhances its effectiveness as an animal feed additive (2006), Appl. Environ. Microbiol., 72, 4397-4403.
[Weaver 2007] Weaver, J.D.; Mullaney, E.J.; Lei, X.G. Altering the substrate specificity site of Aspergillus niger PhyB shifts the pH optimum to pH 3.2 (2007), Appl. Microbiol. Biotechnol., 76, 117-122.
[Liebert 2007] Liebert, F.; Portz, L. Different sources of microbial phytase in plant based low phosphorus diets for Nile tilapia Oreochromis niloticus may provide different effects on phytate degradation (2007), Aquaculture, 267, 292-299.
[Huang 2006] Huang, H.; Luo, H.; Yang, P.; Meng, K.; Wang, Y.; Yuan, T.; Bai, Y.; Yao, B. A novel phytase with preferable characteristics from Yersinia intermedia (2006), Biochem. Biophys. Res. Commun., 350, 884-889.
[Hoiberg-Nielsen 2006] Hoiberg-Nielsen, R.; Fuglsang, C.C.; Arleth, L.; Westh, P. Interrelationships of glycosylation and aggregation kinetics for Peniophora lycii phytase (2006), Biochemistry, 45, 5057-5066.
[Cowieson 2007] Cowieson, A.J.; Ravindran, V. Effect of phytic acid and microbial phytase on the flow and amino acid composition of endogenous protein at the terminal ileum of growing broiler chickens (2007), Br. J. Nutr., 98, 745-752.
[Luo 2007] Luo, H.; Huang, H.; Yang, P.; Wang, Y.; Yuan, T.; Wu, N.; Yao, B.; Fan, Y. A novel phytase appA from Citrobacter amalonaticus CGMCC 1696: gene cloning and overexpression in Pichia pastoris (2007), Curr. Microbiol., 55, 185-192.
[Vats 2006] Vats, P.; Banerjee, U.C. Catalytic characterization of phytase (myo-inositolhexakisphosphate phosphohydrolase) from Aspergillus niger van Teighem: Glycosylation pattern, kinetics and molecular properties (2006), Enzyme Microb. Technol., 39, 596-600.
[Brinch-Pedersen 2006] Brinch-Pedersen, H.; Hatzack, F.; Stoeger, E.; Arcalis, E.; Pontopidan, K.; Holm, P.B. Heat-stable phytases in transgenic wheat (Triticum aestivum L.): deposition pattern, thermostability, and phytate hydrolysis (2006), J. Agric. Food Chem., 54, 4624-4632.
[Bohn 2007] Bohn, L.; Josefsen, L.; Meyer, A.S.; Rasmussen, S.K. Quantitative analysis of phytate globoids isolated from wheat bran and characterization of their sequential dephosphorylation by wheat phytase (2007), J. Agric. Food Chem., 55, 7547-7552.
[Augspurger 2007] Augspurger, N.R.; Webel, D.M.; Baker, D.H. An Escherichia coli phytase expressed in yeast effectively replaces inorganic phosphorus for finishing pigs and laying hens (2007), J. Anim. Sci., 85, 1192-1198.
[Pontoppidan 2007] Pontoppidan, K.; Pettersson, D.; Sandberg, A. Peniophora lycii phytase is stabile and degrades phytate and solubilises minerals in vitro during simulation of gastrointestinal digestion in the pig (2007), J. Sci. Food Agric., 87, 2700-2708.
[Nakashima 2007] Nakashima, B.A.; McAllister, T.A.; Sharma, R.; Selinger, L.B. Diversity of phytases in the rumen (2007), Microb. Ecol., 53, 82-88.
[Dionisio 2007] Dionisio, G.; Holm, P.B.; Brinch-Pedersen, H. Wheat (Triticum aestivum L.) and barley (Hordeum vulgare L.) multiple inositol polyphosphate phosphatases (MINPPs) are phytases expressed during grain filling and germination (2007), Plant Biotechnol. J., 5, 325-338.
[Martinez-Amezcua 2006] Martinez-Amezcua, C.; Parsons, C.M.; Baker, D.H. Effect of microbial phytase and citric acid on phosphorus bioavailability, apparent metabolizable energy, and amino acid digestibility in distillers dried grains with solubles in chicks (2006), Poult. Sci., 85, 470-475.
[Ragon 2008] Ragon, M.; Neugnot-Roux, V.; Chemardin, P.; Moulin, G.; Boze, H. Molecular gene cloning and overexpression of the phytase from Debaryomyces castellii CBS 2923 (2008), Protein Expr. Purif., 58, 275-283.
[Greiner 2007a] Greiner, R.; Farouk, A.E. Purification and characterization of a bacterial phytase whose properties make it exceptionally useful as a feed supplement (2007), Protein J., 26, 467-474.
[Greiner 2007b] Greiner, R.; Farouk, A.E.; Carlsson, N.G.; Konietzny, U. myo-inositol phosphate isomers generated by the action of a phytase from a Malaysian waste-water bacterium (2007), Protein J., 26, 577-584.
[Li 2008] Li, X.; Chi, Z.; Liu, Z.; Yan, K.; Li, H. Phytase production by a marine yeast Kodamea ohmeri BG3 (2008), Appl. Biochem. Biotechnol., 149, 183-193.
[Fu 2008] Fu, S.; Sun, J.; Qian, L.; Li, Z. Bacillus phytases: present scenario and future perspectives (2008), Appl. Biochem. Biotechnol., 151, 1-8.
[Huang 2009] Huang, H.; Shi, P.; Wang, Y.; Luo, H.; Shao, N.; Wang, G.; Yang, P.; Yao, B. Gene diversity of beta-propeller phytase in the intestinal contents of grass carp insight into the major phosphorus release from phytate in nature (2009), Appl. Environ. Microbiol., 75, 1508-1516.
[Kim 2008] Kim, M.S.; Weaver, J.D.; Lei, X.G. Assembly of mutations for improving thermostability of Escherichia coli AppA2 phytase (2008), Appl. Microbiol. Biotechnol., 79, 751-758.
[Huang 2008] Huang, H.; Luo, H.; Wang, Y.; Fu, D.; Shao, N.; Wang, G.; Yang, P.; Yao, B. A novel phytase from Yersinia rohdei with high phytate hydrolysis activity under low pH and strong pepsin conditions (2008), Appl. Microbiol. Biotechnol., 80, 417-426.
[Pires 2008] Pires, A.S.; Cabral, M.G.; Fevereiro, P.; Stoger, E.; Abranches, R. High levels of stable phytase accumulate in the culture medium of transgenic Medicago truncatula cell suspension cultures (2008), Biotechnol. J., 3, 916-923.
[Promdonkoy 2009] Promdonkoy, P.; Tang, K.; Sornlake, W.; Harnpicharnchai, P.; Kobayashi, R.S.; Ruanglek, V.; Upathanpreecha, T.; Vesaratchavest, M.; Eurwilaichitr, L.; Tanapongpipat, S. Expression and characterization of Aspergillus thermostable phytases in Pichia pastoris (2009), FEMS Microbiol. Lett., 290, 18-24.
[Shedova 2008] Shedova, E.; Lipasova, V.; Velikodvorskaya, G.; Ovadis, M.; Chernin, L.; Khmel, I. Phytase activity and its regulation in a rhizospheric strain of Serratia plymuthica (2008), Folia Microbiol. (Praha), 53, 110-114.
[Pavlova 2008] Pavlova, K.; Gargova, S.; Hristozova, T.; Tankova, Z. Phytase from antarctic yeast strain Cryptococcus laurentii AL27 (2008), Folia Microbiol. (Praha), 53, 29-34.
[Oomah 2008] Oomah, B.D.; Blanchard, C.; Balasubramanian, P. Phytic acid, phytase, minerals, and antioxidant activity in Canadian dry bean (Phaseolus vulgaris L.) cultivars (2008), J. Agric. Food Chem., 56, 11312-11319.
[Ullah 2008a] Ullah, A.H.; Sethumadhavan, K.; Mullaney, E.J. Salt effect on the pH profile and kinetic parameters of microbial phytases (2008), J. Agric. Food Chem., 56, 3398-3402.
[Ullah 2008b] Ullah, A.H.; Sethumadhavan, K.; Mullaney, E.J. Unfolding and refolding of Aspergillus niger PhyB phytase: role of disulfide bridges (2008), J. Agric. Food Chem., 56, 8179-8183.
[Rao 2008] Rao, D.E.; Rao, K.V.; Reddy, V.D. Cloning and expression of Bacillus phytase gene (phy) in Escherichia coli and recovery of active enzyme from the inclusion bodies (2008), J. Appl. Microbiol., 105, 1128-1137.
[Singh 2008] Singh, B.; Satyanarayana, T. Phytase production by Sporotrichum thermophile in a cost-effective cane molasses medium in submerged fermentation and its application in bread (2008), J. Appl. Microbiol., 105, 1858-1865.
[Correia 2008] Correia, I.; Aksu, S.; Adao, P.; Pessoa, J.C.; Sheldon, R.A.; Arends, I.W. Vanadate substituted phytase: Immobilization, structural characterization and performance for sulfoxidations (2008), J. Inorg. Biochem., 102, 318-329.
[Shao 2008] Shao, N.; Huang, H.; Meng, K.; Luo, H.; Wang, Y.; Yang, P.; Yao, B. Cloning, expression, and characterization of a new phytase from the phytopathogenic bacterium Pectobacterium wasabiae DSMZ 18074 (2008), J. Microbiol. Biotechnol., 18, 1221-1226.
[Farhat 2008] Farhat, A.; Chouayekh, H.; Ben Farhat, M.; Bouchaala, K.; Bejar, S. Gene cloning and characterization of a thermostable phytase from Bacillus subtilis US417 and assessment of its potential as a feed additive in comparison with a commercial enzyme (2008), Mol. Biotechnol., 40, 127-135.
[Fu 2011] Fu, D.; Li, Z.; Huang, H.; Yuan, T.; Shi, P.; Luo, H.; Meng, K.; Yang, P.; Yao, B. Catalytic efficiency of HAP phytases is determined by a key residue in close proximity to the active site (2011), Appl. Microbiol. Biotechnol., 90, 1295-1302.
[Dionisio 2011] Dionisio, G.; Madsen, C.; Holm, P.; Welinder, K.; Jorgensen, M.; Stoger, E.; Arcalis, E.; Brinch-Pedersen, H. Cloning and characterization of purple acid phosphatase phytases from wheat, barley, maize, and rice (2011), Plant Physiol., 156, 1087-1100.
[Ariza 2013] Ariza, A.; Moroz, O.V.; Blagova, E.V.; Turkenburg, J.P.; Waterman, J.; Roberts, S.M.; Vind, J.; Sj?holm, C.; Lassen, S.F.; De Maria, L.; Glitsoe, V.; Skov, L.K.; Wilson, K.S. Degradation of phytate by the 6-phytase from Hafnia alvei: a combined structural and solution study (2013), PLoS ONE, 8, e65062.
[Chanderman 2016] Chanderman, A.; Puri, A.; Permaul, K.; Singh, S. Production, characteristics and applications of phytase from a rhizosphere isolated Enterobacter sp. ACSS (2016), Bioprocess Biosyst. Eng., 39, 1577-1587 .
[Pal Roy 2017] Pal Roy, M.; Datta, S.; Ghosh, S. A novel extracellular low-temperature active phytase from Bacillus aryabhattai RS1 with potential application in plant growth (2017), Biotechnol. Prog., 33, 633-641 .
[Garcia-Mantrana 2016] Garcia-Mantrana, I.; Yebra, M.J.; Haros, M.; Monedero, V. Expression of bifidobacterial phytases in Lactobacillus casei and their application in a food model of whole-grain sourdough bread (2016), Int. J. Food Microbiol., 216, 18-24 .
[Cizeikiene 2015] Cizeikiene, D.; Juodeikiene, G.; Bartkiene, E.; Damasius, J.; Paskevicius, A. Phytase activity of lactic acid bacteria and their impact on the solubility of minerals from wholemeal wheat bread (2015), Int. J. Food Sci. Nutr., 66, 736-742 .
[Yu 2015] Yu, P.; Wang, X.T.; Liu, J.W. Purification and characterization of a novel cold-adapted phytase from Rhodotorula mucilaginosa strain JMUY14 isolated from Antarctic (2015), J. Basic Microbiol., 55, 1029-1039 .
[Kim 2015] Kim, B.H.; Lee, J.Y.; Lee, P.C. Purification, sequencing and evaluation of a divergent phytase from Penicillium oxalicum KCTC6440 (2015), J. Gen. Appl. Microbiol., 61, 117-123 .
[Graminho 2015] Graminho, E.R.; Takaya, N.; Nakamura, A.; Hoshino, T. Purification, biochemical characterization, and genetic cloning of the phytase produced by Burkholderia sp. strain a13 (2015), J. Gen. Appl. Microbiol., 61, 15-23 .
[Tan 2015] Tan, H.; Wu, X.; Xie, L.; Huang, Z.; Gan, B.; Peng, W. Cloning, overexpression, and characterization of a metagenome-derived phytase with optimal activity at low pH (2015), J. Microbiol. Biotechnol., 25, 930-935 .
[Tan 2016] Tan, H.; Miao, R.; Liu, T.; Cao, X.; Wu, X.; Xie, L.; Huang, Z.; Peng, W.; Gan, B. Enhancing the thermal resistance of a novel acidobacteria-derived phytase by engineering of disulfide bridges (2016), J. Microbiol. Biotechnol., 26, 1717-1722 .
[Mootapally 2016] Mootapally, C.; Nathani, N.; Patel, A.; Jakhesara, S.; Joshi, C. Mining of ruminant microbial phytase (RPHY1) from metagenomic data of Mehsani buffalo breed identification, gene cloning, and characterization (2016), J. Mol. Microbiol. Biotechnol., 26, 252-260 .
[Ribeiro Correa 2015] Ribeiro Correa, T.; de Queiroz, M.; de Araujo, E. Cloning, recombinant expression and characterization of a new phytase from Penicillium chrysogenum (2015), Microbiol. Res., 170, 205-212 .
[Fakhravar 2018] Fakhravar, A.; Hesampour, A. Rational design-based engineering of a thermostable phytase by site-directed mutagenesis (2018), Mol. Biol. Rep., 45, 2053-2061 .
[Demir 2018] Demir, Y.; Dikbas, N.; Beydemir, S. Purification and biochemical characterization of phytase enzyme from Lactobacillus coryniformis (MH121153) (2018), Mol. Biotechnol., 60, 783-790 .
[Holme 2017] Holme, I.; Dionisio, G.; Madsen, C.; Brinch-Pedersen, H. Barley HvPAPhy_a as transgene provides high and stable phytase activities in mature barley straw and in grains (2017), Plant Biotechnol. J., 15, 415-422 .
[Pal Roy 2016] Pal Roy, M.; Mazumdar, D.; Dutta, S.; Saha, S.P.; Ghosh, S. Cloning and expression of phytase appA gene from Shigella sp. CD2 in Pichia pastoris and comparison of properties with recombinant enzyme expressed in E. coli (2016), PLoS ONE, 11, e0145745 .
[Tsang 2017] Tsang, P.W.; Fong, W.P.; Samaranayake, L.P. Candida albicans orf19.3727 encodes phytase activity and is essential for human tissue damage (2017), PLoS ONE, 12, e0189219 .
[Lee 2015] Lee, S.; Cho, J.; Bok, J.; Kang, S.; Choi, Y.; Lee, P. Characterization, gene cloning, and sequencing of a fungal phytase, PhyA, from Penicillium oxalicum PJ3 (2015), Prep. Biochem. Biotechnol., 45, 336-347 .
[Niu 2017] Niu, C.; Yang, P.; Luo, H.; Huang, H.; Wang, Y.; Yao, B. Engineering the residual side chains of HAP phytases to improve their pepsin resistance and catalytic efficiency (2017), Sci. Rep., 7, 42133 .